Wortmannin
Gallus gallus, Comparative Toxicogenomics Database, MeSH D000077191

Interactions in context:
- [FSL-1 lipoprotein, synthetic co-treated with Wortmannin] results in increased expression of TLR1 mRNA (PMID 23405061)
- [Wortmannin co-treated with Pam(3)CSK(4) peptide] results in increased expression of TLR1 mRNA (PMID 23405061)
- Wortmannin inhibits the reaction [FSL-1 lipoprotein, synthetic results in increased expression of TLR2 mRNA] (PMID 23405061)
- Wortmannin inhibits the reaction [CPG-oligonucleotide results in increased expression of TLR21 mRNA] (PMID 23405061)
- [Poly I-C co-treated with Wortmannin] results in decreased expression of TLR3 mRNA (PMID 23405061)
- [Wortmannin co-treated with Pam(3)CSK(4) peptide] results in increased expression of TLR6 mRNA (PMID 23405061)
- Wortmannin inhibits the reaction [resiquimod results in increased expression of TLR7 mRNA] (PMID 23405061)
